Reaction catalysed:
- 6 (S)-methylmalonyl-CoA + propanoyl-CoA + 6 NADPH + 12 H(+) = 6-deoxyerythronolide B + 6 CO2 + 6 NADP(+) + 7 CoA + H2O
Rhea reactions: 6 (S)-methylmalonyl-CoA + propanoyl-CoA + 6 NADPH + 12 H(+) = 6-deoxyerythronolide B + 6 CO2 + 6 NADP(+) + 7 CoA + H2O (RHEA:23068)
Cofactors recorded on its proteins: pantetheine 4'-phosphate (3)
Pathways recorded on its proteins:
- Antibiotic biosynthesis; erythromycin biosynthesis (3)

Swiss-Prot proteins (3 in 1 organisms):
- Saccharopolyspora erythraea (Streptomyces erythraeus): eryA (Q03131), eryA (Q03132), eryA (Q03133)

This is EC 2.3.1.94, 6-deoxyerythronolide-B synthase.
Other names: 6-deoxyerythronolide B synthase; DEBS; deoxyerythronolide B synthase; erythronolide-condensing enzyme; erythronolide synthase
Class: Transferases (EC 2.-.-.-) > Acyltransferases (EC 2.3.-.-) > Transferring groups other than amino-acyl groups (EC 2.3.1.-)
Comments:
- The product, 6-deoxyerythronolide B, contains a 14-membered lactone ring and is an intermediate in the biosynthesis of erythromycin antibiotics.
- Biosynthesis of 6-deoxyerythronolide B requires 28 active sites that are precisely arranged along three large polypeptides, denoted DEBS1, -2 and -3.
- The polyketide product is synthesized by the processive action of a loading didomain, six extension modules and a terminal thioesterase domain.
- Each extension module contains a minimum of a ketosynthase (KS), an acyltransferase (AT) and an acyl-carrier protein (ACP).
- The KS domain both accepts the growing polyketide chain from the previous module and catalyzes the subsequent decarboxylative condensation between this substrate and an ACP-bound methylmalonyl extender unit, introduce by the AT domain.
- This combined effort gives rise to a new polyketide intermediate that has been extended by two carbon atoms.
